RHEA:87395: hexylmalonyl-CoA + NADP(+) = (2E)-octenoyl-CoA + CO2 + NADPH

Left side:
- hexylmalonyl-CoA [hexylmalonyl-CoA(5-)]: CHEBI:747727; formula C30H45N7O19P3S, charge -5
- NADP(+) [NADP(3−)]: CHEBI:58349; formula C21H25N7O17P3, charge -3; SMILES NC(=O)c1ccc[n+]([C@@H]2O[C@H](COP(=O)([O-])OP(=O)([O-])OC[C@H]3O[C@@H](n4cnc5c(N)ncnc54)[C@H](OP(=O)([O-])[O-])[C@@H]3O)[C@@H](O)[C@H]2O)c1
Right side:
- (2E)-octenoyl-CoA [trans-oct-2-enoyl-CoA(4−)]: CHEBI:62242; formula C29H44N7O17P3S, charge -4; SMILES CCCCC/C=C/C(=O)SCCNC(=O)CCNC(=O)[C@H](O)C(C)(C)COP(=O)([O-])OP(=O)([O-])OC[C@H]1O[C@@H](n2cnc3c(N)ncnc32)[C@H](O)[C@@H]1OP(=O)([O-])[O-]
- CO2 [carbon dioxide]: CHEBI:16526; formula CO2, charge 0; SMILES O=C=O
- NADPH [NADPH(4−)]: CHEBI:57783; formula C21H26N7O17P3, charge -4; SMILES NC(=O)C1=CN([C@@H]2O[C@H](COP(=O)([O-])OP(=O)([O-])OC[C@H]3O[C@@H](n4cnc5c(N)ncnc54)[C@H](OP(=O)([O-])[O-])[C@@H]3O)[C@@H](O)[C@H]2O)C=CC1
Status: approved, chemically balanced.
Cross-references: MetaCyc RXN-23210
Specific form of: a 2-carboxyacyl-CoA + NADP(+) = a (2E)-enoyl-CoA + CO2 + NADPH (RHEA:87379)

Literature: PMID:26378232
